Pathway: protoheme biosynthesis
Organism: Yersinia pseudotuberculosis serotype O:3 (strain YPIII)

Class: Porphyrin-containing compound metabolism

Sub-pathway: protoheme from protoporphyrin-IX
Step 1 of 1: Ferrochelatase, gene hemH (YPK_3193), UniProt B1JHN0, EC 4.98.1.1
  heme b + 2 H(+) = protoporphyrin IX + Fe(2+) [RHEA:22584]
  Location: Cytoplasm
  Function: Catalyzes the ferrous insertion into protoporphyrin IX.
  Evidence for the pathway: by sequence model
